Recon3D: Cholesterol metabolism (part 2 of 2)
Organism: Homo sapiens
242 reactions and 37 genes.

reaction | equation | compartment | EC | gene rule | PMID
Lecithin-Cholesterol Acyltransferase, Formation of 1-Dihomo-Linolenoylglycerophosphoethanolamine (20:3, Delta 8, 11, 14) | Chsterol c + Phosphatidylethanolamine (homo sapiens) → 1-Dihomo-Linolenoylglycerophosphoethanolamine (20:3, Delta 8, 11, 14) + Cholesterol ester (from FULLR2) | extracellular space | - | LCAT | -
Lecithin-Cholesterol Acyltransferase, Formation of 1-Didecanoylglycerophosphoethanolamine (C12:0 Pe) | Chsterol c + Phosphatidylethanolamine (homo sapiens) → 1-Didecanoylglycerophosphoethanolamine (C12:0 Pe) + Cholesterol ester (from FULLR2) | extracellular space | - | LCAT | -
Lecithin-Cholesterol Acyltransferase, Formation of 1-Myristoylglycerophosphoethanolamine (C14:0 Pe) | Chsterol c + Phosphatidylethanolamine (homo sapiens) → 1-Myristoylglycerophosphoethanolamine (C14:0 Pe) + Cholesterol ester (from FULLR2) | extracellular space | - | LCAT | -
Lecithin-Cholesterol Acyltransferase, Formation of 1-Tridecanoylglycerophosphoethanolamine (C13:0 Pe) | Chsterol c + Phosphatidylethanolamine (homo sapiens) → 1-Tridecanoylglycerophosphoethanolamine (C13:0 Pe) + Cholesterol ester (from FULLR2) | extracellular space | - | LCAT | -
Lecithin-Cholesterol Acyltransferase, Formation of 1-Dihomo-Linolenoylglycerophosphocholine (20:3, Delta 8, 11, 14) | Chsterol c + Phosphatidylcholine (homo sapiens) → 1-Dihomo-Linolenoylglycerophosphocholine (20:3, Delta 8, 11, 14), Lysopc A C20:3 + Cholesterol ester (from FULLR2) | extracellular space | - | LCAT | -
Lecithin-Cholesterol Acyltransferase, Formation of 1-1-Lignocericylglycerophosphocholine (24:0) | Chsterol c + Phosphatidylcholine (homo sapiens) → 1-Lignocericylglycerophosphocholine (24:0), Lysopc A C24 + Cholesterol ester (from FULLR2) | extracellular space | - | LCAT | -
Lecithin-Cholesterol Acyltransferase, Formation of Lysopc A C28:1 (Delta 5) | Chsterol c + Phosphatidylcholine (homo sapiens) → Lysopc A C28:1 (Delta 5) + Cholesterol ester (from FULLR2) | extracellular space | - | LCAT | -
Lecithin-Cholesterol Acyltransferase, Formation of 1-Myristoylglycerophosphocholine | Chsterol c + Phosphatidylcholine (homo sapiens) → 1-Myristoylglycerophosphocholine + Cholesterol ester (from FULLR2) | extracellular space | - | LCAT | -
Lecithin-Cholesterol Acyltransferase, Formation of 1-Oleoylglycerophosphocholine (Delta 9) | Chsterol c + Phosphatidylcholine (homo sapiens) → 1-Oleoylglycerophosphocholine (Delta 9) + Cholesterol ester (from FULLR2) | extracellular space | - | LCAT | -
Lecithin-Cholesterol Acyltransferase, Formation of 1-Palmitoylglycerophosphocholine | Chsterol c + Phosphatidylcholine (homo sapiens) → 1-Palmitoylglycerophosphocholine + Cholesterol ester (from FULLR2) | extracellular space | - | LCAT | -
Lecithin-Cholesterol Acyltransferase, Formation of 1-Eicosatrienoylglycerophosphocholine (Delta 11, 14, 17) | Chsterol c + Phosphatidylcholine (homo sapiens) → 1-Eicosatrienoylglycerophosphocholine (Delta 11, 14, 17) + Cholesterol ester (from FULLR2) | extracellular space | - | LCAT | -
Lecithin-Cholesterol Acyltransferase, Formation of 1-Heptadecanoylglycerophosphocholine | Chsterol c + Phosphatidylcholine (homo sapiens) → 1-Heptadecanoylglycerophosphocholine + Cholesterol ester (from FULLR2) | extracellular space | - | LCAT | -
Lecithin-Cholesterol Acyltransferase, Formation of 1-Palmitoylglycerophosphoinositol | Chsterol c + Phosphatidylinositol (homo sapiens) → 1-Palmitoylglycerophosphoinositol + Cholesterol ester (from FULLR2) | extracellular space | - | LCAT | -
Lecithin-Cholesterol Acyltransferase, Formation of 1-Linoleoylglycerophosphocholine (Delta 9, 12) | Chsterol c + Phosphatidylcholine (homo sapiens) → 1-Linoleoylglycerophosphocholine (Delta 9,12) + Cholesterol ester (from FULLR2) | extracellular space | - | LCAT | -
Lecithin-Cholesterol Acyltransferase, Formation of 1-Stearoylglycerophosphoethanolamine | Chsterol c + Phosphatidylethanolamine (homo sapiens) → 1-Stearoylglycerophosphoethanolamine + Cholesterol ester (from FULLR2) | extracellular space | - | LCAT | -
Lecithin-Cholesterol Acyltransferase, Formation of 1-Stearoylglycerophosphoinositol | Chsterol c + Phosphatidylinositol (homo sapiens) → 1-Stearoylglycerophosphoinositol + Cholesterol ester (from FULLR2) | extracellular space | - | LCAT | -
Hydrolysis of 1-Linoleoyl-Cholesterol, Cholesterol-Ester (18:2, Delta 9, 12) | H2O + 1-Linoleoyl-Cholesterol, Cholesterol-Ester (18:2, Delta 9, 12) → Chsterol c + H+ + Linoleic acid (all cis C18:2) n-6 | lysosome | - | LIPA or CEL | -
Hydrolysis of Cholesteryl Docosahexanoate, Cholesterol-Ester (22:6, Delta 4, 7, 10, 13, 16, 19) | H2O + Cholesteryl Docosahexanoate, Cholesterol-Ester (22:6, Delta 4,7,10,13,16,19) → Chsterol c + Cervonic acid, C22:6 n-3 + H+ | lysosome | - | LIPA or CEL | -
Dimethylallyltranstransferase | Dimethylallyl diphosphate + Isopentenyl diphosphate → Geranyl diphosphate + Diphosphate | cytosol | 2.5.1.1 | GGPS1 | -
Geranyltranstransferase | Geranyl diphosphate + Isopentenyl diphosphate → Farnesyl diphosphate + Diphosphate | cytosol | 2.5.1.10 | GGPS1 | -
Farnesyl-Diphosphate:Farnesyl-Diphosphate Farnesyltransferase | Presqualene Diphosphate + Diphosphate ⇌ 2 Farnesyl diphosphate | cytosol | - | FDFT1 | -
Formation of Mevalonate-Lactone | H+ + R Mevalonate → H2O + Mevalonate-Lactone | cytosol | - | - | -
Hydroxymethylglutaryl CoA reductase (ir) | 2 H+ + Hydroxymethylglutaryl CoA + 2 NADPH → CoA + R Mevalonate + 2 NADP+ | peroxisome/glyoxysome | 1.1.1.34 | HMGCR | -
Mevalonate kinase (atp) | ATP + R Mevalonate → R 5 Phosphomevalonate + ADP + H+ | peroxisome/glyoxysome | 2.7.1.36 | MVK | -
Phosphomevalonate kinase | R 5 Phosphomevalonate + ATP → R 5 Diphosphomevalonate + ADP | peroxisome/glyoxysome | 2.7.4.2 | PMVK | -
Diphosphomevalonate decarboxylase | R 5 Diphosphomevalonate + ATP → ADP + CO2 + Isopentenyl diphosphate + Phosphate | peroxisome/glyoxysome | 4.1.1.33 | MVD | -
Dimethylallyltranstransferase | Dimethylallyl diphosphate + Isopentenyl diphosphate → Geranyl diphosphate + Diphosphate | peroxisome/glyoxysome | 2.5.1.1 | FDPS | -
Geranyltranstransferase | Geranyl diphosphate + Isopentenyl diphosphate → Farnesyl diphosphate + Diphosphate | peroxisome/glyoxysome | 2.5.1.10 | FDPS | -
Isopentenyl-diphosphate D-isomerase | Isopentenyl diphosphate ⇌ Dimethylallyl diphosphate | peroxisome/glyoxysome | 5.3.3.2 | IDI1 or IDI2 | -
Presqualene-Diphosphate Diphosphate-Lyase (Reducing, Squalene-Forming) | Presqualene Diphosphate + H+ + NADPH → NADP+ + Diphosphate + Squalene | cytosol | - | FDFT1 | -
Squalene monooxygenase | H+ + NADPH + O2 + Squalene → S Squalene 2 3 epoxide + H2O + NADP+ | cytosol | 1.14.13.132, 1.14.99.7, 1.14.14.17 | SQLE | -
Lanosterol synthase | S Squalene 2 3 epoxide → Lanosterol | cytosol | 5.4.99.7 | LSS | -
RE2407C | H+ + Lanosterol + NADPH ⇌ 24,25-Dihydrolanosterol + NADP+ | cytosol | - | - | -
RE3180C | 3 24,25-Dihydrolanosterol + CO2 ⇌ 3 4,4-dimethylcholesta-8(9),14-dien-3beta-ol + 4 One Carbon Unit + 2 H2O | cytosol | - | - | -
Delta14-Sterol Reductase | 4,4-dimethylcholesta-8(9),14-dien-3beta-ol + H+ + NADPH ⇌ 4,4-dimethylcholesta-8(9)-en-3beta-ol + NADP+ | cytosol | - | TM7SF2 | -
Methylsterol Monooxygenase | 4,4-dimethylcholesta-8(9)-en-3beta-ol + H+ + NADPH + O2 → 4'-Hydroxymethyl-4'-Methyl-5'-Cholesta-8-En-3'-Ol + H2O + NADP+ | cytosol | - | MSMO1 or FAXDC2 | -
Methylsterol Monooxygenase | 4'-Hydroxymethyl-4'-Methyl-5'-Cholesta-8-En-3'-Ol + H+ + NADPH + O2 → 4'-Formyl-4'-Methyl-5'-Cholesta-8-En-3'-Ol + 2 H2O + NADP+ | cytosol | - | MSMO1 or FAXDC2 | -
Methylsterol Monooxygenase | 4'-Formyl-4'-Methyl-5'-Cholesta-8-En-3'-Ol + H+ + NADPH + O2 → 4'-Carboxy-4'-Methyl-5'-Cholesta-8-En-3'-Ol + H2O + NADP+ | cytosol | - | MSMO1 or FAXDC2 | -
3Beta-Hydroxysteroid-4Alpha-Carboxylate 3-Dehydrogenase (Decarboxylating) | 4'-Carboxy-4'-Methyl-5'-Cholesta-8-En-3'-Ol + NADP+ → 4'-Methyl-5'-Cholesta-8-En-3-One + CO2 + H+ + NADPH | cytosol | - | NSDHL | -
3Beta-Hydroxysteroid 3-Dehydrogenase | 4'-Methyl-5'-Cholesta-8-En-3-One + H+ + NADPH → 4'-Methyl-Cholesta-8-Enol + NADP+ | cytosol | - | HSD17B7 | -
Methylsterol Monooxygenase | 4'-Methyl-Cholesta-8-Enol + H+ + NADPH + O2 → 4Alpha-Hydroxymethyl-5Alpha-Cholesta-8-En-3Beta-Ol + H2O + NADP+ | cytosol | - | MSMO1 or FAXDC2 | -
Methylsterol Monooxygenase | 4Alpha-Hydroxymethyl-5Alpha-Cholesta-8-En-3Beta-Ol + H+ + NADPH + O2 → 4Alpha-Formyl-5Alpha-Cholesta-8-En-3Beta-Ol + 2 H2O + NADP+ | cytosol | - | MSMO1 or FAXDC2 | -
Methylsterol Monooxygenase | 4Alpha-Formyl-5Alpha-Cholesta-8-En-3Beta-Ol + H+ + NADPH + O2 → 4'-Carboxy-5'-Cholesta-8-En-3'-Ol + H2O + NADP+ | cytosol | - | MSMO1 or FAXDC2 | -
3Beta-Hydroxysteroid-4Alpha-Carboxylate 3-Dehydrogenase (Decarboxylating) | 4'-Carboxy-5'-Cholesta-8-En-3'-Ol + NADP+ → 5Alpha-Cholest-8-En-3-One + CO2 + H+ + NADPH | cytosol | - | NSDHL | -
3Beta-Hydroxysteroid 3-Dehydrogenase | 5Alpha-Cholest-8-En-3-One + H+ + NADPH → NADP+ + 5alpha-cholest-8-en-3beta-ol | cytosol | - | HSD17B7 | -
5alpha-cholest-7-en-3beta-ol delta7-delta8-isomerase | 5alpha-cholest-8-en-3beta-ol ⇌ 5alpha-Cholest-7-en-3beta-ol | cytosol | 5.3.3.5 | EBP | -
HMR 1557 | H+ + 5alpha-Cholest-7-en-3beta-ol + NADH + O2 → Cholesta-5,7-dien-3beta-ol + 2 H2O + NAD+ | cytosol | - | SC5D | -
Cholesterol:NADP+ Delta7-Oxidoreductase | Cholesta-5,7-dien-3beta-ol + H+ + NADPH → Chsterol c + NADP+ | cytosol | - | DHCR7 | -
Esterification of Cholesterol to Cholesterol Ester | Rtotalcoa c + Chsterol c → CoA + Cholesterol ester (from FULLR2) | cytosol | - | SOAT2 or SOAT1 | -
Sterol O-acyltransferase (acyl-Coenzyme A: cholesterol acyltransferase) 1 | R group 2 Coenzyme A homo sapiens + Chsterol c → CoA + Cholesterol ester | cytosol | - | SOAT1 | -
Lathosterol, NADPH:oxygen 5-oxidoreductase | H+ + 5alpha-Cholest-7-en-3beta-ol + NADPH + O2 → Cholesta-5,7-dien-3beta-ol + 2 H2O + NADP+ | cytosol | 1.14.21.6 | SC5D | -
Sterol 14Alpha-Demethylase | 24,25-Dihydrolanosterol + H+ + NADPH + O2 → 4,4-Dimethyl-14Alpha-Hydroxymethyl-5Alpha-Cholest-8-En-3Beta-Ol + H2O + NADP+ | cytosol | - | CYP51A1 | -
Sterol 14Alpha-Demethylase | 4,4-Dimethyl-14Alpha-Hydroxymethyl-5Alpha-Cholest-8-En-3Beta-Ol + H+ + NADPH + O2 → 4,4-Dimethyl-14Alpha-Formyl-5Alpha-Cholest-8-En-3Beta-Ol + 2 H2O + NADP+ | cytosol | - | CYP51A1 | -
Sterol 14Alpha-Demethylase | 4,4-Dimethyl-14Alpha-Formyl-5Alpha-Cholest-8-En-3Beta-Ol + NADPH + O2 → 4,4-Dimethyl-5Alpha-Cholesta-8,14-Dien-3Beta-Ol + Formate + H2O + NADP+ | cytosol | - | CYP51A1 | -
Delta14-Sterol Reductase | 4,4-Dimethyl-5Alpha-Cholesta-8,14-Dien-3Beta-Ol + H+ + NADPH → 4,4-dimethylcholesta-8(9)-en-3beta-ol + NADP+ | cytosol | - | LBR or TM7SF2 | -
Sterol 14Alpha-Demethylase | H+ + Lanosterol + NADPH + O2 → 4,4-Dimethyl-14Alpha-Hydroxymethyl-5Alpha-Cholesta-8,24-Dien-3Beta-Ol + H2O + NADP+ | cytosol | - | CYP51A1 | -
Sterol 14Alpha-Demethylase | 4,4-Dimethyl-14Alpha-Hydroxymethyl-5Alpha-Cholesta-8,24-Dien-3Beta-Ol + H+ + NADPH + O2 → 4,4-Dimethyl-14Alpha-Formyl-5Alpha-Cholesta-8,24-Dien-3Beta-Ol + 2 H2O + NADP+ | cytosol | - | CYP51A1 | -
Sterol 14Alpha-Demethylase | 4,4-Dimethyl-14Alpha-Formyl-5Alpha-Cholesta-8,24-Dien-3Beta-Ol + NADPH + O2 → 4 4 dimethylcholesta 8 14 24 trienol + Formate + H2O + NADP+ | cytosol | - | CYP51A1 | -
C 14 sterol reductase | 4 4 dimethylcholesta 8 14 24 trienol + H+ + NADPH → 4 4 dimethylzymosterol + NADP+ | cytosol | - | LBR or TM7SF2 | -
Methylsterol Monooxygenase | 4 4 dimethylzymosterol + H+ + NADPH + O2 → 4'-Hydroxymethyl-4'-Methyl-5'-Cholesta-8,24-Dien-3'-Ol + H2O + NADP+ | cytosol | - | MSMO1 or FAXDC2 | -
Methylsterol Monooxygenase | 4'-Hydroxymethyl-4'-Methyl-5'-Cholesta-8,24-Dien-3'-Ol + H+ + NADPH + O2 → 4'-Formyl-4'-Methyl-5'-Cholesta-8,24-Dien-3'-Ol + 2 H2O + NADP+ | cytosol | - | MSMO1 or FAXDC2 | -
Methylsterol Monooxygenase | 4'-Formyl-4'-Methyl-5'-Cholesta-8,24-Dien-3'-Ol + H+ + NADPH + O2 → 4 Methylzymosterol intermediate 1 + H2O + NADP+ | cytosol | - | MSMO1 or FAXDC2 | -
C 3 sterol dehydrogenase  4 methylzymosterol | 4 Methylzymosterol intermediate 1 + NAD+ → 4 Methylzymosterol intermediate 2 + CO2 + H+ + NADH | cytosol | 5.3.3.1 | NSDHL | -
3Beta-Hydroxysteroid 3-Dehydrogenase | 4 Methylzymosterol intermediate 2 + 3 H+ + NADP+ ⇌ 4Alpha-Methylzymosterol + NADPH | cytosol | - | HSD17B7 | -
Methylsterol Monooxygenase | 4Alpha-Methylzymosterol + H+ + NADPH + O2 → 4'-Hydroxymethyl-5'-Cholesta-8,24-Dien-3'-Ol + H2O + NADP+ | cytosol | - | MSMO1 or FAXDC2 | -
Methylsterol Monooxygenase | 4'-Hydroxymethyl-5'-Cholesta-8,24-Dien-3'-Ol + H+ + NADPH + O2 → 4'-Formyl-5'-Cholesta-8,24-Dien-3'-Ol + 2 H2O + NADP+ | cytosol | - | MSMO1 or FAXDC2 | -
Methylsterol Monooxygenase | 4'-Formyl-5'-Cholesta-8,24-Dien-3'-Ol + H+ + NADPH + O2 → 4'-Carboxy-5'-Cholesta-8,24-Dien-3'-Ol + H2O + NADP+ | cytosol | - | MSMO1 or FAXDC2 | -
3Beta-Hydroxysteroid-4Alpha-Carboxylate 3-Dehydrogenase (Decarboxylating) | 4'-Carboxy-5'-Cholesta-8,24-Dien-3'-Ol + NADP+ → 5Alpha-Cholesta-8,24-Dien-3-One + CO2 + H+ + NADPH | cytosol | - | NSDHL | -
3Beta-Hydroxysteroid 3-Dehydrogenase | 5Alpha-Cholesta-8,24-Dien-3-One + H+ + NADPH → NADP+ + Zymosterol | cytosol | - | HSD17B7 | -
Delta8,24-cholestadien-3beta-ol delta7-delta8-isomerase | Zymosterol → 5alpha-Cholesta-7,24-dien-3beta-ol | cytosol | 5.3.3.5 | EBP | -
HMR 1516 | 5alpha-Cholesta-7,24-dien-3beta-ol + H+ + NADPH + O2 → 7-Dehydrodesmosterol + 2 H2O + NADP+ | cytosol | - | SC5D | -
7-Dehydrocholesterol Reductase | 7-Dehydrodesmosterol + H+ + NADPH ⇌ Desmosterol; 3beta-cholesta-5,24-dien-3-ol + NADP+ | cytosol | 1.3.1.21 | - | -
Desmosterol reductase | Desmosterol; 3beta-cholesta-5,24-dien-3-ol + H+ + NADPH → Chsterol c + NADP+ | cytosol | 1.3.1.72 | DHCR24 | -
3Beta-Hydroxysteroid-4Alpha-Carboxylate 3-Dehydrogenase (Decarboxylating) | 4 Methylzymosterol intermediate 1 + NADP+ → 4 Methylzymosterol intermediate 2 + CO2 + H+ + NADPH | cytosol | - | NSDHL or MAGEA2B | -
Cytochrome P450 lanosterol 14 alpha demethylase  NADP | 2 H+ + Lanosterol + 3 NADPH + 3 O2 → 4 4 dimethylcholesta 8 14 24 trienol + Formate + 4 H2O + 3 NADP+ | cytosol | - | CYP4F8 | -
RE3181C | CO2 + 3 Lanosterol → 3 4 4 dimethylcholesta 8 14 24 trienol + 4 One Carbon Unit + 2 H2O | cytosol | - | - | -
Lecithin-Cholesterol Acyltransferase, Formation of 1-Oleoylglycerophosphoethanolamine (Delta 9) | Chsterol c + Phosphatidylethanolamine (homo sapiens) → 1-Oleoylglycerophosphoethanolamine (Delta 9) + Cholesterol ester (from FULLR2) | extracellular space | - | LCAT | -
Lecithin-Cholesterol Acyltransferase, Formation of 1-Palmitoleoylglycerophosphocholine (Delta 9) | Chsterol c + Phosphatidylcholine (homo sapiens) → 1-Palmitoleoylglycerophosphocholine (Delta 9) + Cholesterol ester (from FULLR2) | extracellular space | - | LCAT | -
Lecithin-Cholesterol Acyltransferase, Formation of 1-Palmitoylglycerophosphoethanolamine | Chsterol c + Phosphatidylethanolamine (homo sapiens) → 1-Palmitoylglycerophosphoethanolamine + Cholesterol ester (from FULLR2) | extracellular space | - | LCAT | -
Lecithin-Cholesterol Acyltransferase, Formation of 1-Stearoylglycerophosphocholine | Chsterol c + Phosphatidylcholine (homo sapiens) → 1-Stearoylglycerophosphocholine + Cholesterol ester (from FULLR2) | extracellular space | - | LCAT | -
Lecithin-Cholesterol Acyltransferase, Formation of 2-Linoleoylglycerophosphocholine | Chsterol c + Phosphatidylcholine (homo sapiens) → 2-Linoleoylglycerophosphocholine + Cholesterol ester (from FULLR2) | extracellular space | - | LCAT | -
Lecithin-Cholesterol Acyltransferase, Formation of 2-Linoleoylglycerophosphoethanolamine | Chsterol c + Phosphatidylethanolamine (homo sapiens) → 2-Linoleoylglycerophosphoethanolamine + Cholesterol ester (from FULLR2) | extracellular space | - | LCAT | -
Lecithin-Cholesterol Acyltransferase, Formation of 2-Palmitoylglycerophosphocholine | Chsterol c + Phosphatidylcholine (homo sapiens) → 2-Palmitoylglycerophosphocholine + Cholesterol ester (from FULLR2) | extracellular space | - | LCAT | -
Lecithin-Cholesterol Acyltransferase, Formation of Cholesterol-Ester (18:3) | Chsterol c + Phosphatidylcholine (homo sapiens) → Lysophosphatidylcholine (homo sapiens) + 1-Gamma-Linolenoyl-Cholesterol, Cholesterol-Ester (18:3, Delta 6, 9, 12) | extracellular space | - | LCAT | -
Lecithin-Cholesterol Acyltransferase, Formation of Cholesterol-Ester (18:1) | Chsterol c + Phosphatidylcholine (homo sapiens) → Lysophosphatidylcholine (homo sapiens) + 1-Vaccenoyl-Cholesterol, Cholesterol-Ester (18:1, Delta 11) | extracellular space | - | LCAT | -
Lecithin-Cholesterol Acyltransferase, Formation of 1-Arachidonoylglycerophosphocholine | Chsterol c + Phosphatidylcholine (homo sapiens) → 1-Arachidonoyl-Glycero-3-Phosphocholine + Cholesterol ester (from FULLR2) | extracellular space | - | LCAT | -
Lecithin-Cholesterol Acyltransferase, Formation of 1-Octadeca-Trienoylglycerophosphocholine | Chsterol c + Phosphatidylcholine (homo sapiens) → 1-Octadeca-Trienoylglycerophosphocholine, Sn1-Lpc (18:3, Delta 9, 12, 15) + Cholesterol ester (from FULLR2) | extracellular space | - | LCAT | -
Lecithin-Cholesterol Acyltransferase, Formation of 1-NoNADecanoylglycerophosphocholine | Chsterol c + Phosphatidylcholine (homo sapiens) → 1-Nonadecanoylglycerophosphocholine, Sn1-Lpc (19:0) + Cholesterol ester (from FULLR2) | extracellular space | - | LCAT | -
Lecithin-Cholesterol Acyltransferase, Formation of 1-Eicosapentenoylglycerophosphocholine (Delta 5, 8, 11, 14, 17) | Chsterol c + Phosphatidylcholine (homo sapiens) → 1-Eicosapentenoylglycerophosphocholine (Delta 5, 8, 11, 14, 17), Sn1-Lpc (20:5) + Cholesterol ester (from FULLR2) | extracellular space | - | LCAT | -
Lecithin-Cholesterol Acyltransferase, Formation of 1-Docosapentenoylglycerophosphocholine (Delta 7, 10, 13, 16, 19) | Chsterol c + Phosphatidylcholine (homo sapiens) → 1-Docosapentenoylglycerophosphocholine (Delta 7, 10, 13, 16, 19), Sn1-Lpc (22:5)-W3 + Cholesterol ester (from FULLR2) | extracellular space | - | LCAT | -
Lecithin-Cholesterol Acyltransferase, Formation of 1-Docosapentenoylglycerophosphocholine (Delta 4, 7, 10, 13, 16) | Chsterol c + Phosphatidylcholine (homo sapiens) → 1-Docosapentenoylglycerophosphocholine (Delta 4, 7, 10, 13, 16), Sn1-Lpc (22:5)-W6 + Cholesterol ester (from FULLR2) | extracellular space | - | LCAT | -
Lecithin-Cholesterol Acyltransferase, Formation of 1-Arachidonoylglycerophosphoethanolamine | Chsterol c + Phosphatidylethanolamine (homo sapiens) → 1-Arachidonoyl-Sn-Glycero-3-Phosphoethanolamine + Cholesterol ester (from FULLR2) | extracellular space | - | LCAT | -
Lecithin-Cholesterol Acyltransferase, Formation of 1-Eicosatrienoylglycerophosphoethanolamine (Delta 11, 14, 17) | Chsterol c + Phosphatidylethanolamine (homo sapiens) → 1-Eicosatrienoylglycerophosphoethanolamine (Delta 11, 14, 17), Lpe (20:3) + Cholesterol ester (from FULLR2) | extracellular space | - | LCAT | -
Lecithin-Cholesterol Acyltransferase, Formation of 1-Docosahexenoylglyceroethanolamine (Delta 4, 7, 10, 13, 16, 19) | Chsterol c + Phosphatidylethanolamine (homo sapiens) → 1-Docosahexenoylglyceroethanolamine (Delta 4, 7, 10, 13, 16, 19), Lpe (22:6) + Cholesterol ester (from FULLR2) | extracellular space | - | LCAT | -
Lecithin-Cholesterol Acyltransferase, Formation of 1-Hexadecenoylglycerophosphoethanolamine (C16:1 Pe, Delta 9) | Chsterol c + Phosphatidylethanolamine (homo sapiens) → 1-Hexadecenoylglycerophosphoethanolamine (C16:1 Pe, Delta 9) + Cholesterol ester (from FULLR2) | extracellular space | - | LCAT | -
Lecithin-Cholesterol Acyltransferase, Formation of 1-Pentadecanoylglycerophosphoethanolamine (C15:0 Pe) | Chsterol c + Phosphatidylethanolamine (homo sapiens) → 1-Pentadecanoylglycerophosphoethanolamine (C15:0 Pe) + Cholesterol ester (from FULLR2) | extracellular space | - | LCAT | -
Lecithin-Cholesterol Acyltransferase, Formation of 1-Heptadecanoylglycerophosphoethanolamine (C17:0 Pe) | Chsterol c + Phosphatidylethanolamine (homo sapiens) → 1-Heptadecanoylglycerophosphoethanolamine (C17:0 Pe) + Cholesterol ester (from FULLR2) | extracellular space | - | LCAT | -
Lecithin-Cholesterol Acyltransferase, Formation of 1-Arachidonoylglycerophosphoinositol | Chsterol c + Phosphatidylinositol (homo sapiens) → 1-Arachidonoylglycerophosphoinositol + Cholesterol ester (from FULLR2) | extracellular space | - | LCAT | -
Lecithin-Cholesterol Acyltransferase, Formation of Lysopc A C26:1 (Delta 5) | Chsterol c + Phosphatidylcholine (homo sapiens) → Lysopc A C26:1 (Delta 5) + Cholesterol ester (from FULLR2) | extracellular space | - | LCAT | -
Lecithin-Cholesterol Acyltransferase, Formation of Lysopc A C28:0 | Chsterol c + Phosphatidylcholine (homo sapiens) → Lysopc A C28:0 + Cholesterol ester (from FULLR2) | extracellular space | - | LCAT | -
Lecithin-Cholesterol Acyltransferase, Formation of 1-Docosahexaenoylglycerophosphocholine | Chsterol c + Phosphatidylcholine (homo sapiens) → 1-Docosahexaenoylglycerophosphocholine + Cholesterol ester (from FULLR2) | extracellular space | - | LCAT | -
Lecithin-Cholesterol Acyltransferase, Formation of 1-Eicosadienoylglycerophosphocholine (Delta 11, 14) | Chsterol c + Phosphatidylcholine (homo sapiens) → 1-Eicosadienoylglycerophosphocholine (Delta 11,14) + Cholesterol ester (from FULLR2) | extracellular space | - | LCAT | -
Lecithin-Cholesterol Acyltransferase, Formation of 1-Linoleoylglycerophosphoethanolamine (Delta 9, 12) | Chsterol c + Phosphatidylethanolamine (homo sapiens) → 1-Linoleoylglycerophosphoethanolamine (Delta 9,12) + Cholesterol ester (from FULLR2) | extracellular space | - | LCAT | -
Hydrolysis of 1-Gamma-Linolenoyl-Cholesterol, Cholesterol-Ester (18:3, Delta 6, 9, 12) | H2O + 1-Gamma-Linolenoyl-Cholesterol, Cholesterol-Ester (18:3, Delta 6, 9, 12) → Chsterol c + H+ + Gamma-linolenic acid | lysosome | - | LIPA or CEL | -
Hydrolysis of 1-Timnodnoyl-Cholesterol, Cholesterol-Ester (20:5, Delta 5, 8, 11, 14, 17) | H2O + 1-Timnodnoyl-Cholesterol, Cholesterol-Ester (20:5, Delta 5,8,11,14,17) → Chsterol c + H+ + Timnodonic acid C20:5, n-3 | lysosome | - | LIPA or CEL | -
Hydroxymethylglutaryl CoA synthase | Acetoacetyl-CoA + Acetyl-CoA + H2O → CoA + H+ + Hydroxymethylglutaryl CoA | cytosol | 2.3.3.10 | HMGCS1 or HMGCS1 | -
Cholesterol monooxygenase | Chsterol c + H+ + NADPH + O2 → 20alpha-hydroxy cholesterol + H2O + NADP+ | mitochondria | 1.14.15.6 | - | -
Farnesyl-Diphosphate:Farnesyl-Diphosphate Farnesyltransferase | 2 Farnesyl diphosphate ⇌ Presqualene Diphosphate + Diphosphate | endoplasmic reticulum | - | FDFT1 | -
Hydroxymethylglutaryl CoA synthase  mitochondrial | Acetoacetyl-CoA + Acetyl-CoA + H2O → CoA + H+ + Hydroxymethylglutaryl CoA | mitochondria | 2.3.3.10 | HMGCS2 | -
Hydroxymethylglutaryl-CoA lyase | Hydroxymethylglutaryl CoA → Acetoacetate + Acetyl-CoA | mitochondria | 4.1.3.4 | HMGCL or HMGCLL1 | -
Acetoacetate:CoA ligase (AMP-forming) Butanoate metabolism EC:6.2.1.16 | Acetoacetate + ATP + CoA → Acetoacetyl-CoA + AMP + Diphosphate | mitochondria | 6.2.1.16 | AACS | -